MNXR116410: RXN-10610.c

Reaction: L-thyroxine = 3,3',5,5'-tetraiodothyroacetic acid
Not balanced or not checked.
Compounds:
- L-thyroxine (MNXM726865; chebi:58448), C15H11I4NO4, charge 0, SMILES [NH3+][C@@H](CC1=CC(I)=C(OC2=CC(I)=C(O)C(I)=C2)C(I)=C1)C(=O)[O-]
- 3,3',5,5'-tetraiodothyroacetic acid (MNXM9147; chebi:131194), C14H8I4O4, charge 0, SMILES O=C(O)CC1=CC(I)=C(OC2=CC(I)=C(O)C(I)=C2)C(I)=C1

The same reaction in each source database:
- MetaCyc RXN-10610: L-thyroxine => tetraiodothyroacetate
- ModelSEED rxn20969 (RXN-10610.c): 3,3',5,5'-tetraiodo-L-thyronine = TA4
